# bceR to bceS operon

Organism: Bacillus subtilis 168
Source: SubtiWiki

Genes in order:
1. bceR (BSU_30400): two-component response regulator (OmpR family)
2. bceS (BSU_30390): two-component sensor kinase
